Organism: Rattus norvegicus

Ligands in cell-cell communication lists:
- [this receptor] (Neurotrimin): listed by ConnectomeDB2025; PMID 30956130, 9801370

Receptor: Ntm
Protein name: Neurotrimin